MNXR195819: reaction in the MetaNetX namespace

Reaction: 6-oxo-2-hydroxy-7-(4'-chlorophenyl)-3,8,8-trichloroocta-2E,4E,7E-trienoate (MNXM1369028) + H(+) (MNXM1) = 1,1-dichloro-2-(4-chloro-2,3-dihydroxyphenyl)-2-(4-chlorophenyl)ethylene (MNXM6569) + O2 (MNXM735438)
Mass and charge balanced.
Compounds:
- 6-oxo-2-hydroxy-7-(4'-chlorophenyl)-3,8,8-trichloroocta-2E,4E,7E-trienoate (MNXM1369028; chebi:2226), C14H7Cl4O4, charge -1, SMILES O=C(/C=C/C(Cl)=C(\O)C(=O)[O-])C(C1=CC=C(Cl)C=C1)=C(Cl)Cl
- H(+) (MNXM1; mnx:PROTON), H, charge 1, SMILES [H+]
- 1,1-dichloro-2-(4-chloro-2,3-dihydroxyphenyl)-2-(4-chlorophenyl)ethylene (MNXM6569; chebi:28959), C14H8Cl4O2, charge 0, SMILES OC1=C(O)C(C(C2=CC=C(Cl)C=C2)=C(Cl)Cl)=CC=C1Cl
- O2 (MNXM735438; chebi:15379), O2, charge 0, SMILES O=O
EC numbers: 1.13.11.-

The same reaction in each source database:
- KEGG R05256: 1,1-Dichloro-2-(dihydroxy-4'-chlorophenyl)-2-(4'-chlorophenyl)ethylene + Oxygen <=> 6-Oxo-2-hydroxy-7-(4'-chlorophenyl)-3,8,8-trichloroocta-2E,4E,7E-trienoate
